A drug

## Properties
  Formula: C801H1264N212O252S10
  Exact mass: 18204.9817
  Mol weight: 18216.55
  Type: Peptide
  Sequence: YFGKLESKlS VIRNLNDQVL FIDQGNRPLF EDMTDSDCRD NAPRTIFIIS MYKDSQPRGM AVTISVKCEK ISTLSCENKI ISFKEMNPPD NIKDTKSDII FFQRSVPGHD NKMQFESSSY EGYFLACEKE RDLFKLILKK EDELGDRSIM FTVQNED

## Efficacy
  Antineoplastic, Biological response modifier

## Targets
  IL18

## Pathways of the targets
  Cytokine-cytokine receptor interaction (hsa04060)

This drug is Iboctadekin (USAN/INN).
KEGG drug D04487

## Classification
  Target-based classification of drugs > Signaling molecules and receptors > Cytokines > Interleukins > IL18

## Comment
  Treatment of disseminated solid tumors

## Cross-references
  CAS: 479198-61-3
  PubChem: 47206335
